Reaction: H(+) (MNXM1) + juvenile hormone III carboxylate (MNXM3627) + methanol (MNXM729799) = juvenile hormone III (MNXM2685) + H2O (WATER)
Mass and charge balanced.

The same reaction in each source database:
- KEGG: Juvenile hormone III + H2O <=> Juvenile hormone III acid + Methanol
- MetaCyc: juvenile hormone III + H2O => juvenile hormone III acid + methanol + H+
- Rhea: juvenile hormone III + H2O = juvenile hormone III carboxylate + methanol + H(+)
- ModelSEED: H2O + Juvenile hormone III = H+ + Methanol + Juvenile hormone III acid

Names: juvenile hormone III acylhydrolase; R08149; juvenile-hormone esterase
EC numbers: 3.1.1.59 (juvenile-hormone esterase)
Source identifiers: KEGG R08149, MetaCyc JUVENILE-HORMONE-ESTERASE-RXN, Rhea 46912, ModelSEED rxn11535
MetaNetX MNXR111727
